One subsystem of iCstr1054FB23 (BioModels MODEL2304270001), a genome-scale metabolic model of Corynebacterium striatum: 1 reaction and 2 genes.

1. Glutamyl-tRNA synthetase, EC 6.1.1.17, 6.1.1.24
   ATP + L-Glutamate + TRNA (Glu) => AMP + L-Glutamyl-tRNA(Glu) + Diphosphate  (default)
   Genes: I6I11_10055 or I6I11_01920

Subsystem: Aminoacyl-tRNA biosynthesis